Relations of Homo sapiens PKP2 in Comparative Toxicogenomics Database, through Pathway Commons
Gene-to-gene relations here were derived automatically, often by joining two papers through a shared chemical. They need not mean that one gene acts on the other.

PKP2 has its expression controlled by ESR2 [PMID 20404318]; FGF2 [PMID 37664457]; NOG [PMID 27188386]; TGFB1 [PMID 30165855].
PKP2 is affected by (-)-epigallocatechin 3-gallate [PMID 22079256]; 17beta-estradiol [PMID 14699072, 20404318, 30165855]; Lactic Acid [PMID 30851411]; Resveratrol [PMID 26667767]; S-(1,2-dichlorovinyl)-L-cysteine [PMID 35811015]; all-trans-retinoic acid [PMID 20488242, 21934132]; aristolochic acid A [PMID 33212167]; bisphenol A [PMID 37567409]; butan-1-ol [PMID 29432896]; caffeine [PMID 35688186]; calcitriol [PMID 21592394]; cisplatin [PMID 27392435]; coumarin [PMID 35688186]; cyclosporin A [PMID 20106945, 25562108]; cytarabine [PMID 21198554]; diethylstilbestrol [PMID 15289156, 21658437, 36621641]; dorsomorphin [PMID 27188386]; doxorubicin [PMID 29803840]; ethanol [PMID 29432896]; formaldehyde [PMID 27664576]; hydroquinone [PMID 31256213]; ketoconazole [PMID 36621641]; lipopolysaccharide [PMID 26667767, 35811015]; mercury dibromide [PMID 26272509, 27188386]; methylmercury chloride [PMID 23103053, 23179753, 26272509, 27188386, 28001369].
PKP2 is affected by p-chloromercuribenzoic acid [PMID 26272509, 27188386]; paracetamol [PMID 21420995, 22230336, 29067470]; phenylmercury acetate [PMID 26272509, 27188386]; potassium chromate [PMID 22079256]; quercetin [PMID 15309432, 21632981]; sodium arsenite [PMID 34032870]; sunitinib [PMID 31533062]; temozolomide [PMID 31758290]; testosterone [PMID 21592394]; trichostatin A [PMID 24935251, 26272509, 27188386]; valproic acid [PMID 23179753, 24383497, 24935251, 25979313, 26272509, 27188386 and 1 more].